XMP biosynthesis via salvage pathway in Chloroflexus aurantiacus (strain ATCC 29364 / DSM 637 / Y-400-fl)

Class: Purine metabolism

Sub-pathway: XMP from xanthine
Step 1 of 1: Xanthine phosphoribosyltransferase, gene xpt (Chy400_1541), UniProt B9LCT9, EC 2.4.2.22
  XMP + diphosphate = xanthine + 5-phospho-alpha-D-ribose 1-diphosphate [RHEA:10800]
  Location: Cytoplasm
  Evidence for the pathway: by sequence model
